# T-box(Ile) regulon

Organism: Leuconostoc mesenteroides subsp. mesenteroides ATCC 8293
Source: RegPrecise 3
Regulator type: RNA regulatory element
Size: 1 genes in 1 operons
Method: comparative genomics reconstruction; positions are relative to the first gene's start codon

Regulated operons:
Operon ileS
  Element: TATAAAAAGCGTAAC... at -308 (score 64.3)
  ileS (LEUM_1487): Isoleucyl-tRNA synthetase (EC 6.1.1.5)

Biological process: Amino acid metabolism
Effector: Ile-tRNA
Regulator family: RF00230
Regulog: T-box(Ile) - Lactobacillaceae
